# The Light-controlled Azobenzene-based Amphiphilic Molecular Ion Channel (AAM-IC) Family (TC 1.D.39)

Transporter Classification Database family. Class 1: Channels/Pores; subclass 1.D: Non-Ribosomally Synthesized Channels.

Light-regulated ion channel-mediated transport across lipid bilayers has been realized using structurally simple azobenzene-based amphiphilic small molecules. UV or visible irradiation triggers molecular photoisomerization, which induces structural and membrane affinity changes in self-assembled channels. This results in light-regulated ion transmembrane transport (Liu et al. 2013).